Signed pathway graph from NCI-PID. Organism: Homo sapiens.

- IMFA/MYF5 activates or gives rise to (+) MYF5; beta catenin/IMFA; MYOG; beta catenin/myogenin
- transcription factor binding activates transcription of (+) CAMK4; NEUROG1; CYR61
- AES/LEF1 activates or gives rise to (+) AES; LEF1/beta catenin
- HDAC1-HDAC2 activates or gives rise to (+) CTNNB1; TCF4/HDAC1-HDAC2
- HDAC1/LEF1 activates or gives rise to (+) HDAC1; LEF1/beta catenin
- HDAC1/PITX2 activates or gives rise to (+) HDAC1; beta catenin/PITX2
- TCF1/TLE2 activates or gives rise to (+) TLE2; TCF1/beta catenin
- TCF1E/TLE2 activates or gives rise to (+) TLE2; TCF1E/beta catenin
- TCF3/TLE2 activates or gives rise to (+) TLE2; TCF3/beta catenin
- TCF4/TLE1/HDAC1 activates or gives rise to (+) TLE1/HDAC1; TCF4/beta catenin/TBLR1/TBL1
- TCF4/TLE2 activates or gives rise to (+) TLE2; TCF4/beta catenin
- TCF4/TLE4 activates or gives rise to (+) TLE4; TCF4/beta catenin
- TCF4E/TLE4 activates or gives rise to (+) TLE4; TCF4E/beta catenin
- TLE1/LEF1 activates or gives rise to (+) TLE1; LEF1/beta catenin
- TLE2/LEF1 activates or gives rise to (+) TLE2; LEF1/beta catenin
- XPO1 activates or gives rise to (+) beta catenin/APC; 14-3-3 family/chibby/beta catenin
- CK2 activates or gives rise to (+) LEF1/beta catenin
- CTNNB1 activates or gives rise to (+) TCF1E/beta catenin; TCF4E/beta catenin; TLE1; TLE4; TCF4/beta catenin; TCF1/beta catenin; MYF5; beta catenin/IMFA; AES; TLE2; TCF3/beta catenin; MYOG; beta catenin/myogenin; LEF1/beta catenin; HDAC1; beta catenin/PITX2
- CTNNB1 activates transcription of (+) CAMK4; NEUROG1; CYR61
- beta catenin/PITX2 activates transcription of (+) CCND2
- LEF1/beta catenin activates transcription of (+) SALL4; T; PITX2; FGF4; CDX4; SP5; MMP9 107-707; keratin1; MMP2; CCND1; SNAI2; MITF; COX2; KCNIP4; CACNA1G; DKK4
- LEF1/beta catenin represses transcription of (-) p16INK4a; CDH1
- LEF1/beta catenin/PITX2 is a complex of PITX2, LEF1/beta catenin
- LEF1/beta catenin/PITX2 activates transcription of (+) LEF1
- 14-3-3 family/chibby/beta catenin is a complex of CBY1, 14-3-3 family, CTNNB1
- TCF3/beta catenin/TERT/BRG1 is a complex of SMARCA4, TERT, TCF3/beta catenin
- TCF3/beta catenin/TERT/BRG1 activates transcription of (+) AXIN2; MYC; CCND1
- beta catenin/ICAT is a complex of CTNNBIP1, CTNNB1
- beta catenin/TBL1/TBLR1 is a complex of TBL1/TBLR1, CTNNB1
- beta catenin/TBL1/TBLR1 activates or gives rise to (+) TLE1/HDAC1; TCF4/beta catenin/TBLR1/TBL1
- TCF4/beta catenin/TBLR1/TBL1 activates transcription of (+) AXIN2
- TCF4/beta catenin activates or gives rise to (+) CTNNB1; TCF4/HDAC1-HDAC2
- TCF4/beta catenin activates transcription of (+) TCF1; IL8; IGF2BP1; ZCCHC12; ID2; T; DKK1
- TCF4/beta catenin/TRRAP/SCF is a complex of SCF, TRRAP, TCF4/beta catenin
- TCF4/beta catenin/TRRAP/SCF promotes (+) degradation (process)
- TCF4/beta catenin/Cbp is a complex of ADCY7, TCF4/beta catenin
- TCF4/beta catenin/Cbp activates transcription of (+) Survivin
- TCF4/beta catenin/KLF4 is a complex of KLF4, TCF4/beta catenin
- TCF4/beta catenin/p300 is a complex of TCF4/beta catenin/KLF4, p300, TCF4/beta catenin
- TCF4/beta catenin/TNIK is a complex of TNIK, TCF4/beta catenin
- TCF4/beta catenin/TNIK activates transcription of (+) AXIN2; MYC
- TCF4/beta catenin/HBP1 is a complex of HBP1, TCF4/beta catenin
- TCF4/beta catenin/HBP1 represses transcription of (-) CCND1
- TCF4/beta catenin/JUN/DVL3 is a complex of DVL3, JUN, TCF4/beta catenin
- TCF4/beta catenin/JUN/DVL3 activates transcription of (+) MYC
- beta catenin/AR/T-DHT/TIF2 is a complex of NCOA2, T-DHT/AR, TCF4/beta catenin
- TCF4 is released or formed from NCOA2, T-DHT/AR, TCF4/beta catenin
- TCF4/beta catenin/TIP49B is a complex of RUVBL2, TCF4/beta catenin
- TCF4E/beta catenin activates transcription of (+) LEF1; VCAN; SALL4; AXIN2; CDX1
- TCF4E/beta catenin/BCL9 is a complex of BCL9, TCF4E/beta catenin
- TCF4E/beta catenin/BCL9 activates transcription of (+) CDX1
- TCF4E/beta catenin/p300 is a complex of p300, TCF4E/beta catenin
- TCF4E/beta catenin/p300 activates transcription of (+) CDX1
- beta catenin/duplin is a complex of CHD8, CTNNB1
- beta catenin/APC is a complex of APC, CTNNB1
- beta catenin/APC/CtBP is a complex of CTBP1, beta catenin/APC
- TCF1E/beta catenin activates transcription of (+) CDX1; LEF1
- beta catenin/MED12 is a complex of MED12, CTNNB1
- beta catenin/MED12 activates transcription of (+) DKK1; AXIN2
- LEF1/beta catenin/CDX1 is a complex of CDX1, LEF1/beta catenin
- LEF1/beta catenin/CDX1 activates transcription of (+) CDX1

Genes (64): ADCY7, APC, AR, AXIN2, BCL9, BIRC5, CACNA1G, CAMK4, CBY1, CCN1, CCND1, CCND2, CDH1, CDKN2A, CDX1, CDX4, CHD8, COX2, CTBP1, CTNNB1, CTNNBIP1, CXCL8, DKK1, DKK4, DVL3, EP300, FGF4, HBP1, HDAC1, HNF1A, ID2, IGF2BP1, JUN, KCNIP4, KLF4, LEF1, MED12, MITF, MMP2, MMP9, MYC, MYF5, MYOG, NCOA2, NEUROG1, PITX2, RUVBL2, SALL4, SMARCA4, SNAI2, SP5, TBXT, TCF3, TCF4, TERT, TLE1, TLE2, TLE4, TLE5, TNIK, TRRAP, VCAN, XPO1, ZCCHC12

Pathway: Regulation of Wnt-mediated beta catenin signaling and target gene transcription